Relations of Homo sapiens TRIM74 in Comparative Toxicogenomics Database, through Pathway Commons

TRIM74 is affected by Licochalcone B [PMID 33647349]; aristolochic acid A [PMID 33212167]; doxorubicin [PMID 29803840]; valproic acid [PMID 29154799].